MNXR169754: geranyl-diphosphate:umbelliferone 8-geranyltransferase

Reaction: (2E)-geranyl diphosphate + umbelliferone = diphosphate + 8-geranylumbelliferone
Mass and charge balanced.
Compounds:
- (2E)-geranyl diphosphate (MNXM100; chebi:58057), C10H17O7P2, charge -3, SMILES CC(C)=CCC/C(C)=C/COP(=O)([O-])OP(=O)([O-])[O-]
- umbelliferone (MNXM2293; chebi:27510), C9H6O3, charge 0, SMILES O=C1C=CC2=CC=C(O)C=C2O1
- diphosphate (MNXM11; chebi:33019), HO7P2, charge -3, SMILES [H]OP(=O)([O-])OP(=O)([O-])[O-]
- 8-geranylumbelliferone (MNXM163225; chebi:134358), C19H22O3, charge 0, SMILES CC(C)=CCC/C(C)=C/CC1=C2OC(=O)C=CC2=CC=C1O
EC numbers: 2.5.1.138 (coumarin 8-geranyltransferase)

The same reaction in each source database:
- KEGG R11602 (geranyl-diphosphate:umbelliferone 8-geranyltransferase): Geranyl diphosphate + Umbelliferone <=> Diphosphate + 8-Geranylumbelliferone
- MetaCyc RXN-18495: geranyl diphosphate + umbelliferone => diphosphate + 8-geranylumbelliferone
- Rhea 51860: umbelliferone + (2E)-geranyl diphosphate = 8-geranylumbelliferone + diphosphate
- ModelSEED rxn42309: Geranyldiphosphate + Umbelliferone = PPi + H+ + 8-geranylumbelliferone
